Estrogen biosynthesis in Anas platyrhynchos (Mallard) (Anas boschas)

Class: Steroid biosynthesis

Member: Very-long-chain 3-oxoacyl-CoA reductase, gene HSD17B12, UniProt O57314, EC 1.1.1.330, 1.1.1.62
  a very-long-chain (3R)-3-hydroxyacyl-CoA + NADP(+) = a very-long-chain 3-oxoacyl-CoA + NADPH + H(+) [RHEA:48680]
  17beta-estradiol + NAD(+) = estrone + NADH + H(+) [RHEA:24612]
  17beta-estradiol + NADP(+) = estrone + NADPH + H(+) [RHEA:24616]
  3-oxooctadecanoyl-CoA + NADPH + H(+) = (3R)-hydroxyoctadecanoyl-CoA + NADP(+) [RHEA:39151]
  (7Z,10Z,13Z,16Z)-3-oxodocosatetraenoyl-CoA + NADPH + H(+) = (3R)-hydroxy-(7Z,10Z,13Z,16Z)-docosatetraenoyl-CoA + NADP(+) [RHEA:39323]
  3-oxo-(7Z,10Z,13Z,16Z,19Z)-docosapentaenoyl-CoA + NADPH + H(+) = (3R)-hydroxy-(7Z,10Z,13Z,16Z,19Z)-docosapentaenoyl-CoA + NADP(+) [RHEA:39459]
  3-oxo-(8Z,11Z,14Z)-eicosatrienoyl-CoA + NADPH + H(+) = (3R)-hydroxy-(8Z,11Z,14Z)-eicosatrienoyl-CoA + NADP(+) [RHEA:39311]
  Location: Endoplasmic reticulum membrane; Multi-pass membrane protein
  Function: Catalyzes the second of the four reactions of the long-chain fatty acids elongation cycle. This endoplasmic reticulum-bound enzymatic process, allows the addition of two carbons to the chain of long- and very long-chain fatty acids/VLCFAs per cycle. This enzyme has a 3-ketoacyl-CoA reductase activity, reducing 3-ketoacyl-CoA to 3-hydroxyacyl-CoA, within each cycle of fatty acid elongation. Thereby, it may participate in the production of VLCFAs of different chain lengths that are involved in multiple biological processes as precursors of membrane lipids and lipid mediators. May also catalyze the transformation of estrone (E1) into estradiol (E2) and play a role in estrogen formation.
  Evidence for the pathway: by similarity
